Ovalbumin (part 1 of 10)
Mus musculus, Comparative Toxicogenomics Database, MeSH D010047

Ovalbumin results in increased expression of mRNA:
- Aadac, Aadacl3, Aadacl4fm4, Acot5, Adam12, Angptl8, Aox4, Bcl2a1b, Blk, C1qtnf3, Ccl7, Ccl8, Cd209e, Cd3g, Cdh11, Ces1f, Chi3l1, Cma1, Col6a1, Col6a2, Col6a3, Cpa3, Ctsk, Cxcr6, Cyp7b1, Degs2, Depp1, Eln, Elovl3, Fasn, Fcer1a, Gpr65, Gsdmc, Gsdmc2, Hsd11b1, Igfbp2, Il36a, Il36b, Klk13, Krtap21-1, Lce1f, Lce1g, Lce1h, Lilrb4b, Lox, Mcpt4, Mmp19, Mmp3, Mrap, Mrc1, Mrgprb1, Ms4a2, Ms4a4a, Ms4a6d, Pdss1, Prss27, Ptges, Ptx3, Retnlg, Rgs1, Rnase2a, Rptn, S100a8, S100a9, Scart1, Scart2, Serpinb3a, Serpinb3b, Sgpp2, Slc5a1, Sprr2a1, Sprr2b, Sprr2d, Sprr2e, Sprr2i, Thrsp, Tnfaip6, Tpsab1, Tpsb2 (PMID 32846909)
- Adra2a, Agr2, Alox12e, Capn9, Ccr5, Chil3, Clca1, Cxcl9, Fcgbp, Fer1l6, Gp2, Ifi44l, Ly6i, Muc5b, Nlrp1a, Scin, Serpina3i, Slc26a4, Slc6a20a, Tff2, Vnn3, Vsig1 (PMID 36068749)
- Dio1, Gabra1, Htr3a, Ncoa2, Prss1, Ptgs1, Runx1t1 (PMID 37004399)
- Alox5, Ccl11, Ccl12, Il13, Il4 (PMID 12794006)
- Ccl2, Egfr, Muc1, Muc2, Muc5ac (PMID 12388339)
- Cxcl1, Dusp1, Il17a, Il5 (PMID 25287866)
- Gata3, Ifng, Il12rb2, Tbx21 (PMID 28344896)
- Chia1, Chil4, Sele (PMID 22484343)
- Acta2, Col1a1 (PMID 34537180)
- Ar, Esr1 (PMID 31788436)
- Cxcl15, Il6 (PMID 34152691)
- Foxp3 (PMID 38380914)
- Il1b (PMID 29499403)
- Nr3c1 (PMID 34760922)
- Retnla (PMID 23383100)
- Rorc (PMID 29545090)
- Tnf (PMID 24188200)
- Tslp (PMID 30969813)

Ovalbumin results in increased expression of protein:
- Cldn17, Cldn4, Cldn5, Keap1, Nfe2l2 (PMID 30608172)
- Hif1a, Il13, Il4, Il5, Vegfa (PMID 18160846)
- Il17a, Il22, Nlrp3, P2rx7, Pycard (PMID 29545090)
- Gata3, Myd88, Tlr4, Traf6 (PMID 36350155)
- Epx, Mpo, Muc5ac (PMID 12794006)
- Il1b, Spp1, Tgfb1 (PMID 25807359)
- Acta2, Col1a2 (PMID 34537180)
- Il10, Il2 (PMID 28344896)
- Calca (PMID 34146326)
- Cat (PMID 37195255)
- Ccl11 (PMID 33146439)
- Ccl2 (PMID 29737898)
- Csf2 (PMID 30969813)
- Fn1 (PMID 34152691)
- Ifng (PMID 23147377)
- Il18 (PMID 29499403)
- Il6 (PMID 25287866)
- Mcpt1 (PMID 29170047)
- Pik3ca (PMID 37004399)
- Rorc (PMID 31669322)
- Tac1 (PMID 31672514)
- Tlr2 (PMID 31836503)
- Tnf (PMID 23747851)

Ovalbumin results in decreased expression of mRNA:
- Eya4, Mcpt4, Ugt2b5, Vtn (PMID 36068749)
- Hmox1, Nfe2l2, Nqo1 (PMID 34146326)
- Esr2, Esrrg (PMID 29737898)
- Foxp3, Tbx21 (PMID 29545090)
- Chrm4 (PMID 37004399)
- Ifng (PMID 30969813)
- Ikzf2 (PMID 32964057)
- Il13 (PMID 17578863)

Ovalbumin results in decreased expression of protein:
- Foxp3, Hmox1, Nfe2l2 (PMID 37195255)
- Ifng, Il10 (PMID 29545090)
- Dusp1 (PMID 24188200)
- Il13 (PMID 17578863)
- Socs3 (PMID 34760922)
- Tbx21 (PMID 36350155)
- Tgfb1 (PMID 30969813)

Ovalbumin results in increased secretion of protein:
- Il13, Il4, Il5 (PMID 22484343)
- Hexa, Ear3 (PMID 36350155)
- Il10, Il1b (PMID 36455750)
- Tnf (PMID 31672514)

Ovalbumin results in increased phosphorylation of protein:
- Jak1, Jak2, Stat6 (PMID 32725971)
- Hspb1, Mapk14 (PMID 24188200)
- Ikbkb, Nfkbia (PMID 34152691)
- Stat3 (PMID 34537180)

Ovalbumin results in increased expression of protein modified form:
- Gria1, Gria2 (PMID 34624383)
- Dusp1 (PMID 25287866)

Ovalbumin affects the expression of mRNA:
- Ccl12, Cxcl1 (PMID 12388339)

Ovalbumin results in increased activity of protein:
- Gpx1 (PMID 25287866)
- Mpo (PMID 33146439)

Ovalbumin results in increased cleavage of protein:
- Casp1 (PMID 29545090)

Ovalbumin affects the localization of protein:
- Rela (PMID 22484343)

Interactions in context:
- [MYD88 gene mutant form affects the susceptibility to [Antigens, Bacterial co-treated with Ovalbumin]] which affects the expression of ABL1 mRNA (PMID 29067999)
- [Antigens, Bacterial co-treated with Ovalbumin] results in increased expression of ACKR2 mRNA (PMID 29067999)
- MYD88 gene mutant form affects the reaction [[Antigens, Bacterial co-treated with Ovalbumin] results in increased expression of ACKR2 mRNA] (PMID 29067999)
- [Antigens, Bacterial co-treated with Ovalbumin] results in decreased expression of ACKR4 mRNA (PMID 29067999)
- MYD88 gene mutant form affects the reaction [[Antigens, Bacterial co-treated with Ovalbumin] results in decreased expression of ACKR4 mRNA] (PMID 29067999)
- dioscin inhibits the reaction [[Ovalbumin co-treated with Aluminum Hydroxide] results in increased expression of ACTA2 protein] (PMID 35481609)
- lipoxin A4 inhibits the reaction [Ovalbumin results in increased expression of ACTA2 mRNA] (PMID 34537180)
- lipoxin A4 inhibits the reaction [Ovalbumin results in increased expression of ACTA2 protein] (PMID 34537180)
- [Ovalbumin co-treated with Aluminum Hydroxide] results in increased expression of ACTA2 protein (PMID 35481609)
- [Ovalbumin co-treated with Ozone] results in increased expression of ACTA2 protein (PMID 34285515)
- [MYD88 gene mutant form affects the susceptibility to [Antigens, Bacterial co-treated with Ovalbumin]] which affects the expression of ADAL mRNA (PMID 29067999)
- [MYD88 gene mutant form affects the susceptibility to [Antigens, Bacterial co-treated with Ovalbumin]] which affects the expression of ADGRE1 mRNA (PMID 29067999)
- [Antigens, Bacterial co-treated with Ovalbumin] results in decreased expression of ADGRE5 mRNA (PMID 29067999)
- MYD88 gene mutant form affects the reaction [[Antigens, Bacterial co-treated with Ovalbumin] results in decreased expression of ADGRE5 mRNA] (PMID 29067999)
- [Antigens, Bacterial co-treated with Ovalbumin] results in decreased expression of AHR mRNA (PMID 29067999)
- MYD88 gene mutant form affects the reaction [[Antigens, Bacterial co-treated with Ovalbumin] results in decreased expression of AHR mRNA] (PMID 29067999)
- Dexamethasone inhibits the reaction [Ovalbumin results in increased expression of and results in increased phosphorylation of AKT1 protein] (PMID 37004399)
- dioscin inhibits the reaction [[Ovalbumin co-treated with Aluminum Hydroxide] results in increased phosphorylation of AKT1 protein] (PMID 35481609)
- [Ovalbumin co-treated with Aluminum Hydroxide] results in increased phosphorylation of AKT1 protein (PMID 35481609)
- Ovalbumin results in increased expression of and results in increased phosphorylation of AKT1 protein (PMID 37004399)
- wogonin inhibits the reaction [Ovalbumin results in increased expression of and results in increased phosphorylation of AKT1 protein] (PMID 37004399)
- yupingfeng inhibits the reaction [Ovalbumin results in increased expression of and results in increased phosphorylation of AKT1 protein] (PMID 37004399)
- ALOX5 protein promotes the reaction [Ovalbumin results in increased abundance of Leukotriene B4] (PMID 12794006)
- ALOX5 protein promotes the reaction [Ovalbumin results in increased abundance of Leukotriene C4] (PMID 12794006)
- ALOX5 protein promotes the reaction [Ovalbumin results in increased abundance of Leukotriene D4] (PMID 12794006)
- ALOX5 protein promotes the reaction [Ovalbumin results in increased abundance of Leukotriene E4] (PMID 12794006)
- zileuton inhibits the reaction [ALOX5 protein promotes the reaction [Ovalbumin results in increased abundance of Leukotriene B4]] (PMID 12794006)
- zileuton inhibits the reaction [ALOX5 protein promotes the reaction [Ovalbumin results in increased abundance of Leukotriene C4]] (PMID 12794006)
- zileuton inhibits the reaction [ALOX5 protein promotes the reaction [Ovalbumin results in increased abundance of Leukotriene D4]] (PMID 12794006)
- zileuton inhibits the reaction [ALOX5 protein promotes the reaction [Ovalbumin results in increased abundance of Leukotriene E4]] (PMID 12794006)
- zileuton inhibits the reaction [Ovalbumin results in increased expression of ALOX5 mRNA] (PMID 12794006)
- [[Air Pollutants results in increased abundance of Particulate Matter] which co-treated with Ovalbumin] results in increased expression of APOL11B mRNA (PMID 36068749)
- bisphenol A inhibits the reaction [Ovalbumin results in increased expression of AR mRNA] (PMID 31788436)
- [MYD88 gene mutant form affects the susceptibility to [Antigens, Bacterial co-treated with Ovalbumin]] which affects the expression of ARHGDIB mRNA (PMID 29067999)
- Dexamethasone inhibits the reaction [[Ovalbumin co-treated with aluminum sulfate] results in increased expression of ATF4 mRNA] (PMID 27660012)
- Gu-Ben-Fang-Xiao decoction inhibits the reaction [[Ovalbumin co-treated with aluminum sulfate] results in increased expression of ATF4 mRNA] (PMID 27660012)
- Gu-Ben-Fang-Xiao decoction inhibits the reaction [[Ovalbumin co-treated with aluminum sulfate] results in increased expression of ATF4 protein] (PMID 27660012)
- montelukast inhibits the reaction [[Ovalbumin co-treated with aluminum sulfate] results in increased expression of ATF4 mRNA] (PMID 27660012)
- [Ovalbumin co-treated with aluminum sulfate] results in increased expression of ATF4 mRNA (PMID 27660012)
- [Ovalbumin co-treated with aluminum sulfate] results in increased expression of ATF4 protein (PMID 27660012)
- [Antigens, Bacterial co-treated with Ovalbumin] results in decreased expression of ATM mRNA (PMID 29067999)
- MYD88 gene mutant form affects the reaction [[Antigens, Bacterial co-treated with Ovalbumin] results in decreased expression of ATM mRNA] (PMID 29067999)
- [Antigens, Bacterial co-treated with Ovalbumin] results in increased expression of BATF mRNA (PMID 29067999)
- MYD88 gene mutant form affects the reaction [[Antigens, Bacterial co-treated with Ovalbumin] results in increased expression of BATF mRNA] (PMID 29067999)
- [Antigens, Bacterial co-treated with Ovalbumin] results in increased expression of BATF3 mRNA (PMID 29067999)
- MYD88 gene mutant form affects the reaction [[Antigens, Bacterial co-treated with Ovalbumin] results in increased expression of BATF3 mRNA] (PMID 29067999)
- [[Air Pollutants results in increased abundance of Particulate Matter] which co-treated with Ovalbumin] results in increased expression of BCL2L15 mRNA (PMID 32846909)
- [Antigens, Bacterial co-treated with Ovalbumin] results in increased expression of BCL3 mRNA (PMID 29067999)
- MYD88 gene mutant form affects the reaction [[Antigens, Bacterial co-treated with Ovalbumin] results in increased expression of BCL3 mRNA] (PMID 29067999)
- [Antigens, Bacterial co-treated with Ovalbumin] results in increased expression of BCL6 mRNA (PMID 29067999)
- [Antigens, Bacterial co-treated with Ovalbumin] results in increased expression of BID mRNA (PMID 29067999)
- MYD88 gene mutant form affects the reaction [[Antigens, Bacterial co-treated with Ovalbumin] results in increased expression of BID mRNA] (PMID 29067999)
- BMPR2 protein affects the reaction [Ovalbumin results in increased expression of RETNLA mRNA] (PMID 23383100)
- BMPR2 protein affects the susceptibility to Ovalbumin (PMID 23383100)
- [Particulate Matter co-treated with Ovalbumin] results in decreased expression of BMPR2 mRNA (PMID 28415675)
- [Particulate Matter co-treated with Ovalbumin] results in decreased expression of BMPR2 protein (PMID 28415675)
- [Antigens, Bacterial co-treated with Ovalbumin] results in increased expression of BST1 mRNA (PMID 29067999)
- MYD88 gene mutant form affects the reaction [[Antigens, Bacterial co-treated with Ovalbumin] results in increased expression of BST1 mRNA] (PMID 29067999)
- [MYD88 gene mutant form affects the susceptibility to [Antigens, Bacterial co-treated with Ovalbumin]] which affects the expression of BST2 mRNA (PMID 29067999)
- [MYD88 gene mutant form affects the susceptibility to [Antigens, Bacterial co-treated with Ovalbumin]] which affects the expression of BTLA mRNA (PMID 29067999)
- [Antigens, Bacterial co-treated with Ovalbumin] results in increased expression of C1QBP mRNA (PMID 29067999)
- MYD88 gene mutant form affects the reaction [[Antigens, Bacterial co-treated with Ovalbumin] results in increased expression of C1QBP mRNA] (PMID 29067999)
- [MYD88 gene mutant form affects the susceptibility to [Antigens, Bacterial co-treated with Ovalbumin]] which affects the expression of C2 mRNA (PMID 29067999)
- [Antigens, Bacterial co-treated with Ovalbumin] results in increased expression of C3 mRNA (PMID 29067999)
- MYD88 gene mutant form affects the reaction [[Antigens, Bacterial co-treated with Ovalbumin] results in increased expression of C3 mRNA] (PMID 29067999)
- [Antigens, Bacterial co-treated with Ovalbumin] results in increased expression of C8B mRNA (PMID 29067999)
- [MYD88 gene mutant form affects the susceptibility to [Antigens, Bacterial co-treated with Ovalbumin]] which affects the expression of C8B mRNA (PMID 29067999)
- [Dibutyl Phthalate co-treated with Ovalbumin] results in increased expression of CALCA protein (PMID 38157815)
- Melatonin inhibits the reaction [Ozone promotes the reaction [Ovalbumin results in increased expression of CALCA protein]] (PMID 34146326)
- olcegepant inhibits the reaction [[Dibutyl Phthalate co-treated with Ovalbumin] results in increased expression of CALCA protein] (PMID 38157815)
- Ozone promotes the reaction [Ovalbumin results in increased expression of CALCA protein] (PMID 34146326)
- 3'-O-(4-benzoyl)benzoyladenosine 5'-triphosphate promotes the reaction [Ovalbumin results in increased cleavage of CASP1 protein] (PMID 29545090)
- Adenosine Triphosphate promotes the reaction [Ovalbumin results in increased cleavage of CASP1 protein] (PMID 29545090)
- coomassie Brilliant Blue inhibits the reaction [Ovalbumin results in increased cleavage of CASP1 protein] (PMID 29545090)
- Curcumin inhibits the reaction [[Ovalbumin co-treated with lipopolysaccharide, Escherichia coli O111 B4] results in increased cleavage of CASP1 protein] (PMID 34998855)
- Curcumin inhibits the reaction [[Ovalbumin co-treated with lipopolysaccharide, Escherichia coli O111 B4] results in increased expression of CASP1 mRNA] (PMID 34998855)
- [Dexamethasone co-treated with Curcumin] inhibits the reaction [[Ovalbumin co-treated with lipopolysaccharide, Escherichia coli O111 B4] results in increased cleavage of CASP1 protein] (PMID 34998855)
- [Dexamethasone co-treated with Curcumin] inhibits the reaction [[Ovalbumin co-treated with lipopolysaccharide, Escherichia coli O111 B4] results in increased expression of CASP1 mRNA] (PMID 34998855)
- [MYD88 gene mutant form affects the susceptibility to [Antigens, Bacterial co-treated with Ovalbumin]] which affects the expression of CASP1 mRNA (PMID 29067999)
- [Ovalbumin co-treated with lipopolysaccharide, Escherichia coli O111 B4] results in increased cleavage of CASP1 protein (PMID 34998855)
- [Ovalbumin co-treated with lipopolysaccharide, Escherichia coli O111 B4] results in increased expression of CASP1 mRNA (PMID 34998855)
- Particulate Matter promotes the reaction [Ovalbumin results in increased cleavage of CASP1 protein] (PMID 31836503)
- TLR2 protein affects the reaction [Particulate Matter promotes the reaction [Ovalbumin results in increased cleavage of CASP1 protein]] (PMID 31836503)
- [MYD88 gene mutant form affects the susceptibility to [Antigens, Bacterial co-treated with Ovalbumin]] which affects the expression of CASP3 mRNA (PMID 29067999)
- TLR2 protein affects the reaction [Ovalbumin results in increased cleavage of CASP3 protein] (PMID 31836503)
- [MYD88 gene mutant form affects the susceptibility to [Antigens, Bacterial co-treated with Ovalbumin]] which affects the expression of CASP8 mRNA (PMID 29067999)
- hydroxysafflor yellow A inhibits the reaction [Ovalbumin results in increased expression of CAT protein] (PMID 37195255)
- [Antigens, Bacterial co-treated with Ovalbumin] results in increased expression of CCL11 mRNA (PMID 29067999)
- bisphenol A promotes the reaction [Ovalbumin results in increased expression of CCL11 mRNA] (PMID 31788436)
- [bisphenol A results in increased susceptibility to Ovalbumin] which results in increased expression of CCL11 mRNA (PMID 32012983)
- MYD88 gene mutant form affects the reaction [[Antigens, Bacterial co-treated with Ovalbumin] results in increased expression of CCL11 mRNA] (PMID 29067999)
- MYD88 gene mutant form inhibits the reaction [[Ovalbumin co-treated with Dust] results in increased expression of CCL11 protein] (PMID 26882889)
- [Ovalbumin co-treated with aluminum sulfate] results in increased secretion of CCL11 protein (PMID 27660012)
- [Ovalbumin co-treated with bisphenol A] results in increased expression of and results in increased secretion of CCL11 protein (PMID 29737898)
- [Ovalbumin co-treated with Dust] results in increased expression of CCL11 protein (PMID 26882889)
- Ovalbumin results in increased expression of and results in increased secretion of CCL11 protein (PMID 29737898)
- PH 163 inhibits the reaction [Ovalbumin results in increased expression of CCL11 mRNA] (PMID 12794006)
- Polymyxin B inhibits the reaction [[Ovalbumin co-treated with Dust] results in increased expression of CCL11 protein] (PMID 26882889)
- syringin inhibits the reaction [Ovalbumin results in increased expression of CCL11 protein] (PMID 33146439)
- TLR2 gene mutant form promotes the reaction [[Ovalbumin co-treated with Dust] results in increased expression of CCL11 protein] (PMID 26882889)
- TLR4 gene mutant form promotes the reaction [[Ovalbumin co-treated with Dust] results in increased expression of CCL11 protein] (PMID 26882889)
- verlukast inhibits the reaction [Ovalbumin results in increased expression of CCL11 mRNA] (PMID 12794006)
- zileuton inhibits the reaction [Ovalbumin results in increased expression of CCL11 mRNA] (PMID 12794006)
- [Antigens, Bacterial co-treated with Ovalbumin] results in increased expression of CCL12 mRNA (PMID 29067999)
- MYD88 gene mutant form affects the reaction [[Antigens, Bacterial co-treated with Ovalbumin] results in increased expression of CCL12 mRNA] (PMID 29067999)
- PH 163 inhibits the reaction [Ovalbumin results in increased expression of CCL12 mRNA] (PMID 12794006)
- verlukast inhibits the reaction [Ovalbumin results in increased expression of CCL12 mRNA] (PMID 12794006)
- zileuton inhibits the reaction [Ovalbumin results in increased expression of CCL12 mRNA] (PMID 12794006)
- [Antigens, Bacterial co-treated with Ovalbumin] results in increased expression of CCL19 mRNA (PMID 29067999)
- MYD88 gene mutant form affects the reaction [[Antigens, Bacterial co-treated with Ovalbumin] results in increased expression of CCL19 mRNA] (PMID 29067999)
- [Antigens, Bacterial co-treated with Ovalbumin] results in increased expression of CCL2 mRNA (PMID 29067999)
- [bisphenol A co-treated with Ovalbumin] results in increased expression of CCL2 mRNA (PMID 31788436)
- [bisphenol A results in increased susceptibility to Ovalbumin] which results in increased expression of CCL2 mRNA (PMID 32012983)
- MYD88 gene mutant form affects the reaction [[Antigens, Bacterial co-treated with Ovalbumin] results in increased expression of CCL2 mRNA] (PMID 29067999)
- MYD88 gene mutant form inhibits the reaction [[Ovalbumin co-treated with Dust] results in increased expression of CCL2 protein] (PMID 26882889)
- [Ovalbumin co-treated with bisphenol A] results in increased expression of and results in increased secretion of CCL2 protein (PMID 29737898)
- [Ovalbumin co-treated with Dust] results in increased expression of CCL2 protein (PMID 26882889)
- Ovalbumin results in increased expression of and results in increased secretion of CCL2 protein (PMID 29737898)
- Particulate Matter promotes the reaction [Ovalbumin results in increased expression of CCL2 protein] (PMID 32725971)
- PH 163 inhibits the reaction [Ovalbumin results in increased expression of CCL2 mRNA] (PMID 12794006)
- Polymyxin B inhibits the reaction [[Ovalbumin co-treated with Dust] results in increased expression of CCL2 protein] (PMID 26882889)
- TLR2 gene mutant form promotes the reaction [[Ovalbumin co-treated with Dust] results in increased expression of CCL2 protein] (PMID 26882889)
- TLR4 gene mutant form promotes the reaction [[Ovalbumin co-treated with Dust] results in increased expression of CCL2 protein] (PMID 26882889)
- verlukast inhibits the reaction [Ovalbumin results in increased expression of CCL2 mRNA] (PMID 12794006)
- zileuton inhibits the reaction [Ovalbumin results in increased expression of CCL2 mRNA] (PMID 12794006)
- [Antigens, Bacterial co-treated with Ovalbumin] results in increased expression of CCL20 mRNA (PMID 29067999)
- MYD88 gene mutant form inhibits the reaction [[Antigens, Bacterial co-treated with Ovalbumin] results in increased expression of CCL20 mRNA] (PMID 29067999)
- [Antigens, Bacterial co-treated with Ovalbumin] results in increased expression of CCL22 mRNA (PMID 29067999)
- MYD88 gene mutant form affects the reaction [[Antigens, Bacterial co-treated with Ovalbumin] results in increased expression of CCL22 mRNA] (PMID 29067999)
- [bisphenol A results in increased susceptibility to Ovalbumin] which results in increased expression of CCL24 mRNA (PMID 32012983)
- [MYD88 gene mutant form affects the susceptibility to [Antigens, Bacterial co-treated with Ovalbumin]] which affects the expression of CCL24 mRNA (PMID 29067999)
- [Antigens, Bacterial co-treated with Ovalbumin] results in increased expression of CCL3 mRNA (PMID 29067999)
- [bisphenol A co-treated with Ovalbumin] results in increased expression of CCL3 mRNA (PMID 31788436)
- MYD88 gene mutant form affects the reaction [[Antigens, Bacterial co-treated with Ovalbumin] results in increased expression of CCL3 mRNA] (PMID 29067999)
- MYD88 gene mutant form promotes the reaction [[Ovalbumin co-treated with Dust] results in increased expression of CCL3 protein] (PMID 26882889)
- [Ovalbumin co-treated with Dust] results in increased expression of CCL3 protein (PMID 26882889)
- Polymyxin B inhibits the reaction [[Ovalbumin co-treated with Dust] results in increased expression of CCL3 protein] (PMID 26882889)
- [Antigens, Bacterial co-treated with Ovalbumin] results in increased expression of CCL4 mRNA (PMID 29067999)
- MYD88 gene mutant form affects the reaction [[Antigens, Bacterial co-treated with Ovalbumin] results in increased expression of CCL4 mRNA] (PMID 29067999)
- [Antigens, Bacterial co-treated with Ovalbumin] results in increased expression of CCL5 mRNA (PMID 29067999)
- [bisphenol A affects the susceptibility to Ovalbumin] which results in increased expression of and results in increased secretion of CCL5 protein (PMID 29737898)
- MYD88 gene mutant form affects the reaction [[Antigens, Bacterial co-treated with Ovalbumin] results in increased expression of CCL5 mRNA] (PMID 29067999)
- MYD88 gene mutant form inhibits the reaction [[Ovalbumin co-treated with Dust] results in increased expression of CCL5 protein] (PMID 26882889)
- [Ovalbumin co-treated with Dust] results in increased expression of CCL5 protein (PMID 26882889)
- Polymyxin B inhibits the reaction [[Ovalbumin co-treated with Dust] results in increased expression of CCL5 protein] (PMID 26882889)
- [Antigens, Bacterial co-treated with Ovalbumin] results in increased expression of CCL6 mRNA (PMID 29067999)
- MYD88 gene mutant form affects the reaction [[Antigens, Bacterial co-treated with Ovalbumin] results in increased expression of CCL6 mRNA] (PMID 29067999)
- [Antigens, Bacterial co-treated with Ovalbumin] results in increased expression of CCL7 mRNA (PMID 29067999)
- MYD88 gene mutant form affects the reaction [[Antigens, Bacterial co-treated with Ovalbumin] results in increased expression of CCL7 mRNA] (PMID 29067999)
- MYD88 gene mutant form inhibits the reaction [[Ovalbumin co-treated with Dust] results in increased expression of CCL7 protein] (PMID 26882889)
- [Ovalbumin co-treated with bisphenol A] results in increased expression of and results in increased secretion of CCL7 protein (PMID 29737898)
- [Ovalbumin co-treated with Dust] results in increased expression of CCL7 protein (PMID 26882889)
- Polymyxin B inhibits the reaction [[Ovalbumin co-treated with Dust] results in increased expression of CCL7 protein] (PMID 26882889)
- TLR2 gene mutant form promotes the reaction [[Ovalbumin co-treated with Dust] results in increased expression of CCL7 protein] (PMID 26882889)
- TLR4 gene mutant form promotes the reaction [[Ovalbumin co-treated with Dust] results in increased expression of CCL7 protein] (PMID 26882889)
- [[Air Pollutants results in increased abundance of Particulate Matter] which co-treated with Ovalbumin] results in increased expression of CCL8 mRNA (PMID 32846909)
- [MYD88 gene mutant form affects the susceptibility to [Antigens, Bacterial co-treated with Ovalbumin]] which affects the expression of CCL8 mRNA (PMID 29067999)
- [Antigens, Bacterial co-treated with Ovalbumin] results in increased expression of CCL9 mRNA (PMID 29067999)
- MYD88 gene mutant form affects the reaction [[Antigens, Bacterial co-treated with Ovalbumin] results in increased expression of CCL9 mRNA] (PMID 29067999)
- [MYD88 gene mutant form affects the susceptibility to [Antigens, Bacterial co-treated with Ovalbumin]] which affects the expression of CCR2 mRNA (PMID 29067999)
- [MYD88 gene mutant form affects the susceptibility to [Antigens, Bacterial co-treated with Ovalbumin]] which affects the expression of CCR5 mRNA (PMID 29067999)
- [Antigens, Bacterial co-treated with Ovalbumin] results in decreased expression of CCR6 mRNA (PMID 29067999)
- [MYD88 gene mutant form affects the susceptibility to [Antigens, Bacterial co-treated with Ovalbumin]] which affects the expression of CCR6 mRNA (PMID 29067999)
- [MYD88 gene mutant form affects the susceptibility to [Antigens, Bacterial co-treated with Ovalbumin]] which affects the expression of CCR7 mRNA (PMID 29067999)
- [Antigens, Bacterial co-treated with Ovalbumin] results in increased expression of CCRL2 mRNA (PMID 29067999)
- MYD88 gene mutant form affects the reaction [[Antigens, Bacterial co-treated with Ovalbumin] results in increased expression of CCRL2 mRNA] (PMID 29067999)
- [Antigens, Bacterial co-treated with Ovalbumin] results in increased expression of CD109 mRNA (PMID 29067999)
- [Antigens, Bacterial co-treated with Ovalbumin] results in increased expression of CD14 mRNA (PMID 29067999)
- MYD88 gene mutant form affects the reaction [[Antigens, Bacterial co-treated with Ovalbumin] results in increased expression of CD14 mRNA] (PMID 29067999)
- [[Air Pollutants results in increased abundance of Particulate Matter] which co-treated with Ovalbumin] results in increased expression of CD163 mRNA (PMID 32846909)
- [MYD88 gene mutant form affects the susceptibility to [Antigens, Bacterial co-treated with Ovalbumin]] which affects the expression of CD163 mRNA (PMID 29067999)
- [MYD88 gene mutant form affects the susceptibility to [Antigens, Bacterial co-treated with Ovalbumin]] which affects the expression of CD164 mRNA (PMID 29067999)
- [Antigens, Bacterial co-treated with Ovalbumin] results in decreased expression of CD19 mRNA (PMID 29067999)
- MYD88 gene mutant form affects the reaction [[Antigens, Bacterial co-treated with Ovalbumin] results in decreased expression of CD19 mRNA] (PMID 29067999)
- [Antigens, Bacterial co-treated with Ovalbumin] results in decreased expression of CD1D1 mRNA (PMID 29067999)
- MYD88 gene mutant form affects the reaction [[Antigens, Bacterial co-treated with Ovalbumin] results in decreased expression of CD1D1 mRNA] (PMID 29067999)
- [Antigens, Bacterial co-treated with Ovalbumin] results in decreased expression of CD2 mRNA (PMID 29067999)
- MYD88 gene mutant form affects the reaction [[Antigens, Bacterial co-treated with Ovalbumin] results in decreased expression of CD2 mRNA] (PMID 29067999)
- [Antigens, Bacterial co-treated with Ovalbumin] results in decreased expression of CD209G mRNA (PMID 29067999)
- MYD88 gene mutant form affects the reaction [[Antigens, Bacterial co-treated with Ovalbumin] results in decreased expression of CD209G mRNA] (PMID 29067999)
- [MYD88 gene mutant form affects the susceptibility to [Antigens, Bacterial co-treated with Ovalbumin]] which affects the expression of CD22 mRNA (PMID 29067999)
- [Antigens, Bacterial co-treated with Ovalbumin] results in increased expression of CD244 mRNA (PMID 29067999)
- MYD88 gene mutant form affects the reaction [[Antigens, Bacterial co-treated with Ovalbumin] results in increased expression of CD244 mRNA] (PMID 29067999)
- [Antigens, Bacterial co-treated with Ovalbumin] results in increased expression of CD24A mRNA (PMID 29067999)
- MYD88 gene mutant form affects the reaction [[Antigens, Bacterial co-treated with Ovalbumin] results in increased expression of CD24A mRNA] (PMID 29067999)
- [Antigens, Bacterial co-treated with Ovalbumin] results in decreased expression of CD27 mRNA (PMID 29067999)
- MYD88 gene mutant form affects the reaction [[Antigens, Bacterial co-treated with Ovalbumin] results in decreased expression of CD27 mRNA] (PMID 29067999)
- [Antigens, Bacterial co-treated with Ovalbumin] results in increased expression of CD274 mRNA (PMID 29067999)
- MYD88 gene mutant form affects the reaction [[Antigens, Bacterial co-treated with Ovalbumin] results in increased expression of CD274 mRNA] (PMID 29067999)
- [Antigens, Bacterial co-treated with Ovalbumin] results in decreased expression of CD28 mRNA (PMID 29067999)
